L-leucine biosynthesis in Neisseria meningitidis serogroup A / serotype 4A (strain DSM 15465 / Z2491)

Class: Amino-acid biosynthesis

Sub-pathway: L-leucine from 3-methyl-2-oxobutanoate
Step 1 of 4: 2-isopropylmalate synthase, gene leuA (NMA1270), UniProt Q9JUK6, EC 2.3.3.13
  3-methyl-2-oxobutanoate + acetyl-CoA + H2O = (2S)-2-isopropylmalate + CoA + H(+) [RHEA:21524]
  Cofactors: Mn(2+)
  Location: Cytoplasm
  Function: Catalyzes the condensation of the acetyl group of acetyl-CoA with 3-methyl-2-oxobutanoate (2-ketoisovalerate) to form 3-carboxy-3-hydroxy-4-methylpentanoate (2-isopropylmalate).
  Evidence for the pathway: by sequence model
Step 2 of 4: 3-isopropylmalate dehydratase large subunit, gene leuC (NMA1450), UniProt Q9JU82, EC 4.2.1.33
  (2R,3S)-3-isopropylmalate = (2S)-2-isopropylmalate [RHEA:32287]
  Cofactors: [4Fe-4S] cluster
  Evidence for the pathway: by sequence model
Step 2 of 4: 3-isopropylmalate dehydratase small subunit, gene leuD (NMA1452), UniProt Q9JU81, EC 4.2.1.33
  (2R,3S)-3-isopropylmalate = (2S)-2-isopropylmalate [RHEA:32287]
  Evidence for the pathway: by sequence model
Step 3 of 4: 3-isopropylmalate dehydrogenase, gene leuB (NMA1456), UniProt Q9JU79, EC 1.1.1.85
  (2R,3S)-3-isopropylmalate + NAD(+) = 4-methyl-2-oxopentanoate + CO2 + NADH [RHEA:32271]
  Cofactors: Mg(2+), Mn(2+)
  Location: Cytoplasm
  Function: Catalyzes the oxidation of 3-carboxy-2-hydroxy-4-methylpentanoate (3-isopropylmalate) to 3-carboxy-4-methyl-2-oxopentanoate. The product decarboxylates to 4-methyl-2 oxopentanoate.
  Evidence for the pathway: by sequence model
